Pathway: dUMP biosynthesis
Organism: Pyrobaculum aerophilum (strain ATCC 51768 / DSM 7523 / JCM 9630 / CIP 104966 / NBRC 100827 / IM2)

Class: Pyrimidine metabolism

Sub-pathway: dUMP from dCTP (dUTP route)
Step 1 of 2: dCTP deaminase, gene dcd (PAE2008), UniProt Q8ZW23, EC 3.5.4.13
  dCTP + H2O + H(+) = dUTP + NH4(+) [RHEA:22680]
  Function: Catalyzes the deamination of dCTP to dUTP.
  Evidence for the pathway: by sequence model
